MNXR181239: alcohol dehydrogenase [NAD(P)+]

Reaction: NADH (MNXM10) + Phellandral (MNXM74856) = (+)-trans-verbenol (MNXM30173) + NAD(+) (MNXM8)
Not balanced or not checked.
Compounds:
- NADH (MNXM10; chebi:57945), C21H27N7O14P2, charge -2, SMILES NC(=O)C1=CN([C@@H]2O[C@H](COP(=O)([O-])OP(=O)([O-])OC[C@H]3O[C@@H](N4C=NC5=C4N=CN=C5N)[C@H](O)[C@@H]3O)[C@@H](O)[C@H]2O)C=CC1
- Phellandral (MNXM74856; chebi:167401), C10H16O, charge 0, SMILES CC(C)C1CC=C(C=O)CC1
- (+)-trans-verbenol (MNXM30173; metacycM:CPD-8833), C10H16O, charge 0, SMILES CC1=C[C@H](O)[C@@H]2C[C@H]1C2(C)C
- NAD(+) (MNXM8; chebi:57540), C21H26N7O14P2, charge -1, SMILES NC(=O)C1=CC=C[N+]([C@@H]2O[C@H](COP(=O)([O-])OP(=O)([O-])OC[C@H]3O[C@@H](N4C=NC5=C4N=CN=C5N)[C@H](O)[C@@H]3O)[C@@H](O)[C@H]2O)=C1
EC numbers: 1.1.1.71 (alcohol dehydrogenase [NAD(P)(+)])

The same reaction in each source database:
- ModelSEED rxn35903 (alcohol dehydrogenase [NAD(P)+]; ALCOHOL-DEHYDROGENASE-NADP+-RXN.c.metaexp.CPD-12467_CPD-8833_NAD_NADH; alcohol dehydrogenase [NAD(P)]; alcohol:NAD(P)+ oxidoreductase; aldehyde reductase (NADPH/NADH); retinal reductase): NAD + H+ + (+)-trans-verbenol = NADH + 4-isopropylcyclohexenecarbaldehyde
